References for The Conidiation and Conidial Germination Protein (CCGP) Family (TC 9.B.57)
============================================================

Lu, Q., J.P. Lu, X.D. Li, X.H. Liu, H. Min, and F.C. Lin. (2008). Magnaporthe oryzae MTP1 gene encodes a type III transmembrane protein involved in conidiation and conidial germination. J Zhejiang Univ Sci B 9: 511-519.
West, R.W., Jr, M.D. Crivellone, J. Ma, and S. Thomas. (1996). Sequence of the Saccharomyces cerevisiae YTP1 gene encoding a deduced novel type-III integral membrane protein with domains of sequence similarity to mitochondrial electron-transport enzymes. Gene 169: 119-124.